SynGO synapse annotation of Gap43
Organism: Rattus norvegicus
Type: Gene Ontology causal activity model
Rationale: Fig 6 shows selective presynaptic labeling of GAP-43 using DAB precipitate as a marker (indicated by the arrows) which can be observed near the plasma membrane and near synaptic vesicles. Panel A-D is rat material, E is cat. Fig 7 shows ultrastructural colocalization of GAP-43 (by DAB precipitate) and GABA (by conjugated gold) in presynaptic terminals. This colocalization is quantified in table 1. On the antibody used: "A monoclonal antiserum (clone 9-1E12, Chemicon, Temecula, CA, USA; formerly from Boehr- inger Mannheim, and Roche, Indianapolis, IN, USA) was used to identify GAP-43. Characterisation of the antiserum and preab- sorption controls have been carried out by others (Zou et al., 1996) and by the manufacturer.". Experimental description: M&M: "..Three adolescent (22-25 days), four adult (85-108 days), and three older adult (1 year) male Long Evans hooded rats were anesthetized with...."
Gene products: Gap43

Annotated activities:
1. activity of Gap43 [PMID 16203100]
   occurs in: presynapse (part of dorsal plus ventral thalamus) [PMID 16203100]